Organism: Homo sapiens

Regulation collected from pathway and interaction resources:
ATR (Serine/threonine-protein kinase ATR) acts on [this gene product] [SPIKE; PMID 18077418]
AURKB (Aurora kinase B) acts on [this gene product] [HPRD, PhosphoSite, SIGNOR, iPTMnet, phosphoELM; PMID 20177074]
MAP3K14 (Mitogen-activated protein kinase kinase kinase 14) acts on [this gene product] [PhosphoPoint, SPIKE; PMID 14743216]
MN1 (Transcriptional activator MN1) activates [this gene product] [SIGNOR; PMID 12569362]
Signalling regulators without a cited paper, each acts on [this gene product]: AURKA, CHEK1 [HPRD, PhosphoSite, iPTMnet, phosphoELM]; MAPK1 [iPTMnet]
FOXP3 (Forkhead box protein P3) regulates transcription of [this gene product] [HTRIdb; PMID 20554955]
Phosphorylation at Ser1303 by AURKB [HPRD, PhosphoSite, SIGNOR, phosphoELM; PMID 20177074]; AURKA [HPRD, PhosphoSite, phosphoELM]
Phosphorylation at Ser1310 by CHEK1 [HPRD, PhosphoSite, phosphoELM]
Binding partners, no direction known: APP [HINT, InnateDB; PMID 21244100, 21832049]; AR [HPRD, SPIKE; PMID 10607837, 11779876, 16713569]; DDX56 [HINT, SPIKE; PMID 17353931, 33961781]; DHX30 [HINT, HPRD, SPIKE; PMID 17255935, 33961781]; LYAR [HINT, SPIKE; PMID 17353931, 33961781]; NR2E3 [HPRD, SPIKE; PMID 17255935]

Intercellular roles and location: intracellular, transmembrane

Target: MYBBP1A
Identifier: Q9BQG0
Protein name: Myb-binding protein 1A